9-cis-Epoxycarotenoid
KEGG compound C19811

Properties
* Formula: C29H39O2R

Reactions
* 9-cis-Epoxycarotenoid + Oxygen <=> Xanthoxin + 12'-apo-Carotenal (R09682, EC 1.13.11.51)

Cross-references
* PubChem: 135626278
